MNXR169424: reaction in the MetaNetX namespace

Reaction: octanoyl-CoA + H2O = adenosine 3',5'-bisphosphate + S-octanoyl-4'-phosphopantetheine + 2 H(+)
Mass and charge balanced.

The same reaction in each source database:
- Rhea 50016: octanoyl-CoA + H2O = S-octanoyl-4'-phosphopantetheine + adenosine 3',5'-bisphosphate + 2 H(+)
